MNXR187822: reaction in the MetaNetX namespace

Reaction: coenzyme M (MNXM399) + methanol (MNXM729799) = H2O (WATER)
Not balanced or not checked.

The same reaction in each source database:
- ModelSEED rxn48120: Methanol + CoM = H2O
